Equation: 3-(2-hydroxyphenyl)propanoate + NADH + O2 + H(+) = 3-(2,3-dihydroxyphenyl)propanoate + NAD(+) + H2O
Left side:
- 3-(2-hydroxyphenyl)propanoate: CHEBI:46957; formula C9H9O3, charge -1; SMILES O=C([O-])CCc1ccccc1O
- NADH [NADH(2−)]: CHEBI:57945; formula C21H27N7O14P2, charge -2; SMILES NC(=O)C1=CN([C@@H]2O[C@H](COP(=O)([O-])OP(=O)([O-])OC[C@H]3O[C@@H](n4cnc5c(N)ncnc54)[C@H](O)[C@@H]3O)[C@@H](O)[C@H]2O)C=CC1
- O2 [dioxygen]: CHEBI:15379; formula O2, charge 0; SMILES O=O
- H(+) [hydron]: CHEBI:15378; formula H, charge 1; SMILES [H+]
Right side:
- 3-(2,3-dihydroxyphenyl)propanoate: CHEBI:46951; formula C9H9O4, charge -1; SMILES O=C([O-])CCc1cccc(O)c1O
- NAD(+) [NAD(1−)]: CHEBI:57540; formula C21H26N7O14P2, charge -1; SMILES NC(=O)c1ccc[n+]([C@@H]2O[C@H](COP(=O)([O-])OP(=O)([O-])OC[C@H]3O[C@@H](n4cnc5c(N)ncnc54)[C@H](O)[C@@H]3O)[C@@H](O)[C@H]2O)c1
- H2O [water]: CHEBI:15377; formula H2O, charge 0; SMILES O
Reaction SMILES (left to right): O=C([O-])CCC1=CC=CC=C1O.NC(=O)C1=CN([C@@H]2O[C@H](COP(=O)([O-])OP(=O)([O-])OC[C@H]3O[C@@H](N4C=NC5=C4N=CN=C5N)[C@H](O)[C@@H]3O)[C@@H](O)[C@H]2O)C=CC1.O=O.[H+]>>O=C([O-])CCC1=C(O)C(O)=CC=C1.NC(=O)C1=CC=C[N+]([C@@H]2O[C@H](COP(=O)([O-])OP(=O)([O-])OC[C@H]3O[C@@H](N4C=NC5=C4N=CN=C5N)[C@H](O)[C@@H]3O)[C@@H](O)[C@H]2O)=C1.[H]O[H]
Status: approved, chemically balanced.

Literature: PMID:6017743, PMID:4348920, PMID:4348921, PMID:4285850

Enzyme classification: EC 1.14.13.4, melilotate 3-monooxygenase
Gene Ontology function: GO:0050091 melilotate 3-monooxygenase activity
Cross-references: MetaCyc MELILOTATE-3-MONOOXYGENASE-RXN; KEGG R03369
Rhea entry RHEA:17669.
